Pathway figure: Model: FLP-18 / tyramine co-transmission in the choreography of escape behavior
Paper: Co-transmission of neuropeptides and monoamines choreograph the C. elegans escape response. Jeremy T. Florman, et al. PLoS Genet. 2022 Mar;18(3):e1010091. PMC8932558, F8
Automatic matches of the figure's words to Caenorhabditis elegans gene names (unchecked): lgc-55, flp-18, npr-5, egl-30, ser-2, goa-1, unc-49

Caption: Schematic depicting the effects of tyramine and FLP-18 on behavior (A) and the underlying molecular pathway (B). Touch leads to the activation of the AVA (not pictured) and RIM neurons resulting in the release of FLP-18 and tyramine (RIM only) during the escape response. Tyramine activates LGC-55 chloride channels which hyperpolarize AVB neurons and neck muscle. Hyperpolarization of the AVB suppresses forward locomotion, indirectly increasing reversal length, while hyperpolarization of neck muscle leads to the suppression of head oscillations (SHO) during the reversal. Tyramine also activates the Gαo coupled SER-2 receptor in GABAergic VD motor neurons enhancing ventral bending during the omega turn. FLP-18 activates NPR-5 in neck and body wall muscle resulting in an EGL-30/Gαq mediated Ca2+ influx. FLP-18 antagonizes the effect of tyramine in neck muscles, facilitating the re-initiation of head movements following the omega turn. FLP-18 and tyramine act synergistically on divergent targets to orchestrate the omega turn. FLP-18 increases forward run velocity in an NPR-5 dependent manner. See text for details.
